Curated chemical-gene interactions, Comparative Toxicogenomics Database (part 1 of 2)
Organism: Rattus norvegicus

The compound results in increased expression of protein:
- Gucy1a1, Gucy1b1 (PMID 25217652)
- Hif1a (PMID 12595275)
- Nos3 (PMID 23703608)

The compound results in decreased expression of mRNA:
- Ptgs2 (PMID 21983654)
- Th (PMID 25217652)

The compound results in decreased activity of protein:
- Agt (PMID 17224469)

Interactions in context:
- the compound inhibits the reaction [Particulate Matter results in increased expression of and results in increased activity of ABCB1 protein] (PMID 18474546)
- the compound inhibits the reaction [Vehicle Emissions results in increased expression of and results in increased activity of ABCB1 protein] (PMID 18474546)
- the compound inhibits the reaction [Mitogens results in increased expression of ACTA2 protein] (PMID 29760339)
- the compound inhibits the reaction [AGT protein results in decreased export of Sodium] (PMID 14597645)
- the compound inhibits the reaction [AGT protein results in increased abundance of Oxygen] (PMID 14597645)
- the compound inhibits the reaction [AGT protein results in increased abundance of Reactive Oxygen Species] (PMID 16531806, 19145780)
- the compound inhibits the reaction [AGT protein results in increased abundance of Superoxides] (PMID 16531806)
- the compound inhibits the reaction [AGT protein results in increased expression of COL1A2 mRNA] (PMID 16531806)
- the compound inhibits the reaction [AGT protein results in increased expression of COL1A2 protein] (PMID 16531806)
- the compound inhibits the reaction [AGT protein results in increased expression of COL3A1 mRNA] (PMID 16531806)
- the compound inhibits the reaction [AGT protein results in increased expression of COL3A1 protein] (PMID 16531806)
- the compound inhibits the reaction [AGT protein results in increased expression of PTGS2 protein] (PMID 17244722)
- the compound inhibits the reaction [Mitogens results in decreased expression of ALB protein] (PMID 29760339)
- the compound inhibits the reaction [Cadmium Chloride results in increased secretion of ALPL protein] (PMID 37002251)
- the compound inhibits the reaction [Palmitic Acid results in increased expression of ALPL mRNA] (PMID 24080574)
- the compound analog inhibits the reaction [Chlorpyrifos results in increased expression of BAX protein] (PMID 29859868)
- the compound inhibits the reaction [[Desoxycorticosterone co-treated with Sodium Chloride] results in increased expression of BAX protein] (PMID 22431579)
- the compound analog inhibits the reaction [Chlorpyrifos results in decreased expression of BCL2 protein] (PMID 29859868)
- the compound inhibits the reaction [[Desoxycorticosterone co-treated with Sodium Chloride] results in decreased expression of BCL2 protein] (PMID 22431579)
- the compound analog inhibits the reaction [Chlorpyrifos results in increased expression of BECN1 protein] (PMID 29859868)
- the compound inhibits the reaction [Palmitic Acid results in increased expression of BGLAP mRNA] (PMID 24080574)
- the compound analog inhibits the reaction [Chlorpyrifos results in increased cleavage of CASP3 protein] (PMID 29859868)
- the compound inhibits the reaction [Cisplatin results in increased activity of CASP3 protein] (PMID 24291008)
- the compound inhibits the reaction [Ethanol results in increased cleavage of and results in increased activity of CASP3 protein] (PMID 22497828)
- the compound inhibits the reaction [Ethanol results in increased expression of CASP3 protein] (PMID 26522475)
- the compound inhibits the reaction [Cadmium Chloride results in increased expression of CASP8 protein] (PMID 37002251)
- [the compound co-treated with CAT protein] inhibits the reaction [Cyclosporine results in increased expression of NOX4 mRNA] (PMID 32298299)
- the compound inhibits the reaction [Cisplatin results in decreased activity of CAT protein] (PMID 24291008)
- the compound inhibits the reaction [Formaldehyde results in increased expression of CAT mRNA] (PMID 21983654)
- the compound inhibits the reaction [Mitogens results in decreased activity of CAT protein] (PMID 29760339)
- the compound inhibits the reaction [Pyrogallol results in increased activity of CAT protein] (PMID 35944648)
- [the compound results in increased susceptibility to Thioctic Acid] inhibits the reaction [Mitogens results in decreased activity of CAT protein] (PMID 29760339)
- Thioctic Acid promotes the reaction [the compound inhibits the reaction [Mitogens results in decreased activity of CAT protein]] (PMID 29760339)
- the compound inhibits the reaction [Hydrogen Peroxide results in increased expression of CYBA mRNA] (PMID 23270704)
- the compound inhibits the reaction [Hydrogen Peroxide results in increased expression of CYBA protein] (PMID 23270704)
- the compound inhibits the reaction [Hydrogen Peroxide results in increased expression of CYBB mRNA] (PMID 23270704)
- the compound inhibits the reaction [Hydrogen Peroxide results in increased expression of CYBB protein] (PMID 23270704)
- the compound inhibits the reaction [Palmitic Acid results in increased expression of CYBB mRNA] (PMID 24080574)
- the compound inhibits the reaction [EDN1 protein results in decreased susceptibility to Acetylcholine] (PMID 20977430)
- the compound inhibits the reaction [EDN1 protein results in increased abundance of Reactive Oxygen Species] (PMID 22431579)
- [polyethylene glycol-superoxide dismutase co-treated with the compound] inhibits the reaction [EDN1 protein results in increased expression of and results in increased cleavage of PARP1 protein] (PMID 24932781)
- the compound inhibits the reaction [Oxygen deficiency results in increased expression of EDNRA mRNA] (PMID 23270704)
- the compound inhibits the reaction [Oxygen deficiency results in increased expression of EDNRA protein] (PMID 23270704)
- the compound inhibits the reaction [Oxygen deficiency results in increased expression of EIF2AK3 mRNA] (PMID 23270704)
- the compound inhibits the reaction [Oxygen deficiency results in increased expression of EIF2AK3 protein] (PMID 23270704)
- the compound inhibits the reaction [Gentamicins results in increased expression of FAS protein] (PMID 28116922)
- the compound inhibits the reaction [Glucose results in increased expression of FN1 protein] (PMID 22245600)
- the compound inhibits the reaction [Cadmium Chloride results in increased expression of FOXO3 mRNA] (PMID 37002251)
- the compound promotes the reaction [Carvedilol inhibits the reaction [Cadmium Chloride results in increased expression of FOXO3 mRNA]] (PMID 37002251)
- Carvedilol promotes the reaction [the compound inhibits the reaction [Cadmium Chloride results in increased expression of FOXO3 mRNA]] (PMID 37002251)
- the compound inhibits the reaction [Oxygen deficiency results in increased expression of FSHB protein] (PMID 23270704)
- the compound inhibits the reaction [Oxygen deficiency results in decreased expression of GJA1 mRNA] (PMID 23270704)
- the compound inhibits the reaction [Oxygen deficiency results in decreased expression of GJA1 protein] (PMID 23270704)
- the compound inhibits the reaction [Glucose results in increased expression of GNA11 protein] (PMID 20691780)
- the compound inhibits the reaction [Streptozocin results in increased expression of GNA11 protein] (PMID 20691780)
- the compound inhibits the reaction [Glucose results in increased expression of GNAQ protein] (PMID 20691780)
- the compound inhibits the reaction [Streptozocin results in increased expression of GNAQ protein] (PMID 20691780)
- the compound inhibits the reaction [[Desoxycorticosterone co-treated with Sodium Chloride] results in decreased expression of GPX1 protein] (PMID 22431579)
- the compound inhibits the reaction [Pyrogallol results in increased activity of GPX1 protein] (PMID 35944648)
- the compound inhibits the reaction [Formaldehyde results in increased expression of GPX3 mRNA] (PMID 21983654)
- the compound inhibits the reaction [Cadmium Chloride results in decreased expression of HMOX1 protein] (PMID 37002251)
- the compound inhibits the reaction [Cisplatin results in increased expression of HMOX1 mRNA] (PMID 24291008)
- the compound promotes the reaction [Carvedilol inhibits the reaction [Cadmium Chloride results in decreased expression of HMOX1 protein]] (PMID 37002251)
- Carvedilol promotes the reaction [the compound inhibits the reaction [Cadmium Chloride results in decreased expression of HMOX1 protein]] (PMID 37002251)
- the compound results in decreased susceptibility to [IFNG protein co-treated with Lipopolysaccharides] (PMID 16307444)
- the compound inhibits the reaction [Ethanol results in increased expression of IL1B protein] (PMID 26522475)
- the compound inhibits the reaction [Formaldehyde results in increased expression of IL1B protein] (PMID 21983654)
- the compound inhibits the reaction [sodium arsenite results in increased expression of IL1B protein] (PMID 39201564)
- the compound inhibits the reaction [Cadmium Chloride results in increased expression of IL6 protein] (PMID 37002251)
- the compound inhibits the reaction [Formaldehyde results in increased expression of IL6 protein] (PMID 21983654)
- the compound inhibits the reaction [Mitogens results in increased expression of IL6 protein] (PMID 29760339)
- the compound inhibits the reaction [Pyrogallol results in increased expression of IL6 protein] (PMID 35944648)
- the compound promotes the reaction [Carvedilol inhibits the reaction [Cadmium Chloride results in increased expression of IL6 protein]] (PMID 37002251)
- the compound promotes the reaction [Thioctic Acid inhibits the reaction [Mitogens results in increased expression of IL6 protein]] (PMID 29760339)
- Carvedilol promotes the reaction [the compound inhibits the reaction [Cadmium Chloride results in increased expression of IL6 protein]] (PMID 37002251)
- Thioctic Acid promotes the reaction [the compound inhibits the reaction [Mitogens results in increased expression of IL6 protein]] (PMID 29760339)
- the compound inhibits the reaction [Mitogens results in increased secretion of INS1 protein] (PMID 29760339)
- the compound promotes the reaction [Thioctic Acid inhibits the reaction [Mitogens results in increased secretion of INS1 protein]] (PMID 29760339)
- Thioctic Acid promotes the reaction [the compound inhibits the reaction [Mitogens results in increased secretion of INS1 protein]] (PMID 29760339)
- the compound inhibits the reaction [Cadmium Chloride results in increased expression of KEAP1 mRNA] (PMID 37002251)
- the compound inhibits the reaction [Oxygen deficiency results in increased expression of LHB protein] (PMID 23270704)
- the compound inhibits the reaction [Pyrogallol results in increased activity of LPO protein] (PMID 35944648)
- the compound analog inhibits the reaction [Chlorpyrifos results in increased lipidation of MAP1LC3B protein] (PMID 29859868)
- the compound inhibits the reaction [Palmitic Acid results in increased phosphorylation of MAPK1 protein] (PMID 24080574)
- the compound inhibits the reaction [TNF protein results in increased phosphorylation of MAPK1 protein] (PMID 23774252)
- the compound inhibits the reaction [Palmitic Acid results in increased phosphorylation of MAPK3 protein] (PMID 24080574)
- the compound inhibits the reaction [TNF protein results in increased phosphorylation of MAPK3 protein] (PMID 23774252)
- the compound inhibits the reaction [Cadmium Chloride results in increased expression of MLKL protein] (PMID 37002251)
- the compound promotes the reaction [Carvedilol inhibits the reaction [Cadmium Chloride results in increased expression of MLKL protein]] (PMID 37002251)
- Carvedilol promotes the reaction [the compound inhibits the reaction [Cadmium Chloride results in increased expression of MLKL protein]] (PMID 37002251)
- the compound inhibits the reaction [Oxygen deficiency results in increased expression of MMP9 mRNA] (PMID 23270704)
- the compound inhibits the reaction [Oxygen deficiency results in increased expression of MMP9 protein] (PMID 23270704)
- the compound inhibits the reaction [RELA protein binds to MMP9 promoter] (PMID 23774252)
- the compound inhibits the reaction [TNF protein results in increased expression of and results in increased secretion of MMP9 protein] (PMID 23774252)
- the compound inhibits the reaction [TNF protein results in increased expression of MMP9 mRNA] (PMID 23774252)
- the compound inhibits the reaction [Cisplatin results in increased activity of MPO protein] (PMID 24291008)
- the compound inhibits the reaction [Hydrogen Peroxide results in increased expression of NCF1 mRNA] (PMID 23270704)
- the compound inhibits the reaction [Hydrogen Peroxide results in increased expression of NCF1 protein] (PMID 23270704)
- the compound inhibits the reaction [Palmitic Acid results in increased expression of NCF1 mRNA] (PMID 24080574)
- the compound inhibits the reaction [Palmitic Acid results in increased expression of NCF2 mRNA] (PMID 24080574)
- the compound inhibits the reaction [Cadmium Chloride results in decreased expression of NFE2L2 mRNA] (PMID 37002251)
- the compound inhibits the reaction [Cadmium Chloride results in decreased expression of NFE2L2 protein] (PMID 37002251)
- the compound inhibits the reaction [Cisplatin results in increased expression of NFE2L2 mRNA] (PMID 24291008)
- the compound promotes the reaction [Carvedilol inhibits the reaction [Cadmium Chloride results in decreased expression of NFE2L2 mRNA]] (PMID 37002251)
- Carvedilol promotes the reaction [the compound inhibits the reaction [Cadmium Chloride results in decreased expression of NFE2L2 mRNA]] (PMID 37002251)
- the compound inhibits the reaction [Cadmium Chloride results in decreased expression of NFKBIA protein] (PMID 37002251)
- the compound promotes the reaction [Carvedilol inhibits the reaction [Cadmium Chloride results in decreased expression of NFKBIA protein]] (PMID 37002251)
- Carvedilol promotes the reaction [the compound inhibits the reaction [Cadmium Chloride results in decreased expression of NFKBIA protein]] (PMID 37002251)
- the compound inhibits the reaction [sodium arsenite results in increased expression of NLRP3 protein] (PMID 39201564)
- the compound inhibits the reaction [Cadmium Chloride results in increased expression of NOS2 protein] (PMID 37002251)
- the compound inhibits the reaction [Ethanol results in increased expression of NOS2 protein] (PMID 26522475)
- the compound inhibits the reaction [Formaldehyde results in increased expression of NOS2 mRNA] (PMID 21983654)
- the compound promotes the reaction [Carvedilol inhibits the reaction [Cadmium Chloride results in increased expression of NOS2 protein]] (PMID 37002251)
- Carvedilol promotes the reaction [the compound inhibits the reaction [Cadmium Chloride results in increased expression of NOS2 protein]] (PMID 37002251)
- the compound inhibits the reaction [Formaldehyde results in increased expression of NOS3 mRNA] (PMID 21983654)
- [Cadmium co-treated with the compound] results in increased expression of NOS3 protein (PMID 23703608)
- the compound inhibits the reaction [Ethanol results in increased expression of NOX1 protein] (PMID 26522475)
- the compound inhibits the reaction [Mitogens results in increased expression of NOX1 mRNA] (PMID 29760339)
- the compound promotes the reaction [Thioctic Acid inhibits the reaction [Mitogens results in increased expression of NOX1 mRNA]] (PMID 29760339)
- Thioctic Acid promotes the reaction [the compound inhibits the reaction [Mitogens results in increased expression of NOX1 mRNA]] (PMID 29760339)
- the compound inhibits the reaction [sodium arsenite results in increased expression of NOX2 protein] (PMID 39201564)
- the compound inhibits the reaction [Cyclosporine results in increased expression of NOX4 mRNA] (PMID 32298299)
- the compound inhibits the reaction [Ethanol results in increased expression of NOX4 protein] (PMID 26522475)
- the compound inhibits the reaction [Mitogens results in increased expression of NOX4 mRNA] (PMID 29760339)
- the compound promotes the reaction [Thioctic Acid inhibits the reaction [Mitogens results in increased expression of NOX4 mRNA]] (PMID 29760339)
- Thioctic Acid promotes the reaction [the compound inhibits the reaction [Mitogens results in increased expression of NOX4 mRNA]] (PMID 29760339)
- the compound inhibits the reaction [Palmitic Acid results in increased expression of NOXA1 mRNA] (PMID 24080574)
- the compound inhibits the reaction [Palmitic Acid results in increased expression of NOXO1 mRNA] (PMID 24080574)
- the compound inhibits the reaction [Ozone results in increased expression of PCNA protein] (PMID 9517619)
- the compound inhibits the reaction [Glucose results in increased expression of PLCB1 protein] (PMID 20691780)
- the compound inhibits the reaction [Streptozocin results in increased expression of PLCB1 protein] (PMID 20691780)
- the compound inhibits the reaction [Glucose results in increased expression of PLCB2 protein] (PMID 20691780)
- the compound inhibits the reaction [Streptozocin results in increased expression of PLCB2 protein] (PMID 20691780)
- the compound inhibits the reaction [POMC protein affects the abundance of F2-Isoprostanes] (PMID 16053986)
- the compound analog inhibits the reaction [Chlorpyrifos results in increased cleavage of PRKCD protein] (PMID 29859868)
- the compound inhibits the reaction [Glucose results in decreased expression of PRKG1 protein] (PMID 17320767)
- the compound inhibits the reaction [Formaldehyde results in increased expression of PTGS1 mRNA] (PMID 21983654)
- the compound inhibits the reaction [Streptozocin results in increased expression of PTGS1 protein] (PMID 18414395)
- the compound inhibits the reaction [Ethanol results in increased expression of PTGS2 protein] (PMID 26522475)
- the compound inhibits the reaction [Mercuric Chloride results in increased expression of PTGS2 mRNA] (PMID 23415682)
- the compound inhibits the reaction [Pyrogallol results in increased expression of PTGS2 protein] (PMID 35944648)
- the compound inhibits the reaction [Streptozocin results in increased expression of PTGS2 protein] (PMID 18414395)
- the compound inhibits the reaction [TNF protein results in decreased phosphorylation of PTK2B protein] (PMID 23774252)
- the compound inhibits the reaction [Cadmium Chloride results in increased expression of RELA protein] (PMID 37002251)
- the compound inhibits the reaction [TNF protein affects the localization of RELA protein] (PMID 23774252)
- the compound promotes the reaction [Carvedilol inhibits the reaction [Cadmium Chloride results in increased expression of RELA protein]] (PMID 37002251)
- Carvedilol promotes the reaction [the compound inhibits the reaction [Cadmium Chloride results in increased expression of RELA protein]] (PMID 37002251)
- the compound promotes the reaction [Carvedilol inhibits the reaction [Cadmium Chloride results in increased expression of RIPK1 protein]] (PMID 37002251)
- Carvedilol promotes the reaction [the compound inhibits the reaction [Cadmium Chloride results in increased expression of RIPK1 protein]] (PMID 37002251)
- the compound inhibits the reaction [Cadmium Chloride results in increased expression of RIPK3 protein] (PMID 37002251)
- the compound promotes the reaction [Carvedilol inhibits the reaction [Cadmium Chloride results in increased expression of RIPK3 protein]] (PMID 37002251)
- Carvedilol promotes the reaction [the compound inhibits the reaction [Cadmium Chloride results in increased expression of RIPK3 protein]] (PMID 37002251)
- the compound inhibits the reaction [Palmitic Acid results in increased expression of RUNX2 mRNA] (PMID 24080574)
- the compound inhibits the reaction [Oxygen deficiency results in increased expression of SHC1 mRNA] (PMID 23270704)
- the compound inhibits the reaction [Oxygen deficiency results in increased expression of SHC1 protein] (PMID 23270704)
- the compound inhibits the reaction [Cadmium Chloride results in decreased expression of SIRT1 mRNA] (PMID 37002251)
- the compound promotes the reaction [Carvedilol inhibits the reaction [Cadmium Chloride results in decreased expression of SIRT1 mRNA]] (PMID 37002251)
- Carvedilol promotes the reaction [the compound inhibits the reaction [Cadmium Chloride results in decreased expression of SIRT1 mRNA]] (PMID 37002251)
- the compound analog inhibits the reaction [Chlorpyrifos results in increased phosphorylation of SNCA protein] (PMID 29859868)
- the compound inhibits the reaction [[Desoxycorticosterone co-treated with Sodium Chloride] results in decreased expression of SOD1 protein] (PMID 22431579)
- the compound inhibits the reaction [Formaldehyde results in increased expression of SOD1 mRNA] (PMID 21983654)
- the compound inhibits the reaction [[Desoxycorticosterone co-treated with Sodium Chloride] results in decreased expression of SOD2 protein] (PMID 22431579)
- the compound inhibits the reaction [Formaldehyde results in increased expression of SOD2 mRNA] (PMID 21983654)
- the compound inhibits the reaction [Hydrogen Peroxide deficiency results in decreased expression of STAR protein] (PMID 23270704)
- the compound inhibits the reaction [Oxygen deficiency results in decreased expression of STAR mRNA] (PMID 23270704)
- the compound inhibits the reaction [Oxygen deficiency results in decreased expression of STAR protein] (PMID 23270704)
- the compound analog inhibits the reaction [Chlorpyrifos results in increased expression of and results in increased phosphorylation of STAT1 protein] (PMID 29859868)
- the compound inhibits the reaction [Mitogens results in increased expression of TGFB1 protein] (PMID 29760339)
- the compound analog inhibits the reaction [Chlorpyrifos results in decreased expression of TH protein] (PMID 29859868)
- the compound inhibits the reaction [Cadmium Chloride results in increased expression of TLR4 protein] (PMID 37002251)
- the compound promotes the reaction [Carvedilol inhibits the reaction [Cadmium Chloride results in increased expression of TLR4 protein]] (PMID 37002251)
- Carvedilol promotes the reaction [the compound inhibits the reaction [Cadmium Chloride results in increased expression of TLR4 protein]] (PMID 37002251)
- the compound inhibits the reaction [Cadmium Chloride results in increased expression of TNF protein] (PMID 37002251)
- the compound inhibits the reaction [Cisplatin results in increased expression of TNF protein] (PMID 24291008)
- the compound inhibits the reaction [Ethanol results in increased expression of TNF protein] (PMID 26522475)
- the compound inhibits the reaction [Mitogens results in increased expression of TNF protein] (PMID 29760339)
- the compound inhibits the reaction [TNF protein results in increased abundance of Reactive Oxygen Species] (PMID 23774252)

Compound: acetovanillone (MeSH C056165)
